N-(8-aminooctyl)-5-iodonaphthalene-1-sulfonamide
Rattus norvegicus, Comparative Toxicogenomics Database, MeSH C077098

Interactions in context:
- N-(8-aminooctyl)-5-iodonaphthalene-1-sulfonamide inhibits the reaction [Dinoprost results in increased activity of MAPK1 protein] (PMID 11914123)
- N-(8-aminooctyl)-5-iodonaphthalene-1-sulfonamide inhibits the reaction [[Norepinephrine co-treated with Timolol] results in increased activity of and results in increased phosphorylation of MAPK1 protein] (PMID 11914123)
- N-(8-aminooctyl)-5-iodonaphthalene-1-sulfonamide inhibits the reaction [Dinoprost results in increased activity of MAPK3 protein] (PMID 11914123)
- N-(8-aminooctyl)-5-iodonaphthalene-1-sulfonamide inhibits the reaction [[Norepinephrine co-treated with Timolol] results in increased activity of and results in increased phosphorylation of MAPK3 protein] (PMID 11914123)
